Text mining of the figure suggests these Homo sapiens genes: PTK2, MLC1, MAPK1, MAPK3

Caption: Involvement of growth factor-regulated Erk in cell motility. Several signaling pathways underlie regulation of cellular movement by growth factors and cytokines. The Erk pathway controls transcription of multiple proteins, which engage in cell motility upon their synthesis and re-folding. In advance, Erk regulates pre-existing proteins that modulate the actin cytoskeleton. The scheme represents this aspect of Erk's action. A major target of Erk is the focal adhesion site, a junction of extracellular matrix (ECM) proteins and the actin cytoskeleton. Integrin, a major receptor of ECM proteins, engages several adaptors (e.g., Paxillin) and actin-binding proteins (e.g., Talin, and Tensin) just beneath the plasma membrane. Upon activation, Erk phosphorylates (thereby activates) an intracellular protease, Caplain, that disintegrates focal adhesion sites located at the rear part of migrating cells. Simultaneously, Erk phosphorylates the myosin light chain kinase (MLCK), which stimulates the ability of myosin light and heavy chains to polymerize actin at cellular extensions protruding from the front part of migrating cells. Erk itself translocates from endosomes to adhesion complexes, where it promotes recruitment of the focal adhesion kinase (FAK) and a GTP-binding protein, Rac.
Paper: Regulation of MAPKs by growth factors and receptor tyrosine kinases. Menachem Katz, et al. Biochim Biophys Acta. ;1773(8):1161-1176. PMC2758354, Fig. 3
Pathway figure: Involvement of growth factor-regulated Erk in cell motility
